Organism: Saccharomyces cerevisiae (strain RM11-1a) (Baker's yeast)

Sub-pathway: D-ribulose 5-phosphate from D-glucose 6-phosphate (oxidative stage)
Step 2 of 3: 6-phosphogluconolactonase 3, gene SOL3, UniProt B3LSS7, EC 3.1.1.31
  6-phospho-D-glucono-1,5-lactone + H2O = 6-phospho-D-gluconate + H(+) [RHEA:12556]
  Location: Cytoplasm. Nucleus

Pathway: pentose phosphate pathway (carbohydrate degradation) in Saccharomyces cerevisiae (strain RM11-1a) (Baker's yeast).
